Long day regulated expression of florigens

Organism: Oryza sativa
Source: Plant Reactome R-OSA-8934036; GO: inflorescence development (GO:0010229)

During long day (LD), rice flowering is delayed about 30 days and Hd3a expression under LD conditions is quite low to promote flowering. The central mechanism for Hd3a suppression comes from modification of the conserved OsGI-Hd1-Hd3a pathway where Hd1 activates Hd3a during short day (SD), but its function is converted into a repressor to attenuate Hd3a expression during LD In rice. Flowering is induced by SD and suppressed by LD. By the analysis of transgenic rice plants overexpressing OsGI or suppressing OsGI by RNAi, it was shown that OsGI acts as an activator of Hd1 in both SD and LD (Hayama et al., 2003). However, OsGI, hence Hd1 as well, functions as negative regulators of flowering in LD by suppressing Hd3a (Hayama et al., 2003). In rice, a major genetic pathway for the photoperiodic regulation of flowering is OsGI–Hd1–Hd3a. Hd1 has a dual role in regulating Hd3a, depending on the photoperiod. Rice is a facultative short-day plant and can finally flower during non-inductive LD conditions. Although Hd3a expression is quite low during LD, there is another factor RFT1, the closest paralog of Hd3a, which induces flowering in LD. RFT1 expression increased during LD in leaf phloem tissue, and RFT1 protein was shown to move from the leaves to the shoot apex. When both Hd3a and RFT1 activities are suppressed, flowering is completely abolished, suggesting that flowering is fully dependent on florigen activity in rice.
References, PMID: 21148627, 26566836, 26147403, 20419097, 20566706, 17592727, 18790997, 21284756, 26096631, 11416158, 26864016, 22963226, 18449564, 26872834, 22888152, 26537047, 19558411, 17951465, 27039184, 17913295, 21512732, 23692054, 27405463, 20409004, 26954091, 31451662, 29991671, 28710485, 23388640, 19198875, 23789941, 24759811, 29440594, 28043949, 25400654, 24420930

Parent pathway: Inflorescence development

Steps (the source gives no order; links and order are inferred where one step's product is used by another):

1. Expression of PhyB under long day photoperiod
Outputs: PfrB (PHYB)
Takes place in: nucleoplasm
Positive regulators: Long day Photoperiod
Followed by: step 2, step 11, step 4

2. Expression of COL4
Outputs: COL4 (Os02g0610500)
Takes place in: nucleoplasm
Positive regulators: PfrB (PHYB)
Followed by: step 3

3. Expression of IDS1
Outputs: IDS1 (Os03g0818800)
Takes place in: nucleoplasm
Positive regulators: COL4 (Os02g0610500)
Inhibitors (-): HDT701 (Os05g0597100)
HDT701 downregulates the expression of OsIDS1 by chromatin remodeling (Cho et al., 2018).
References, PMID: 29991671

4. Expression of COL13
Outputs: COL13 (Os07g0667300)
Takes place in: nucleoplasm
Positive regulators: PfrB (PHYB)
Followed by: step 20

5. Expression of GI
Outputs: OsGI
Takes place in: nucleoplasm
Positive regulators: HDT701 (Os05g0597100)
Inhibitors (-): ELF3 (HD3B)
OsGIGANTEA (OsGI) governs the diurnal rhythm of rice under natural conditions. The peak of GI transcription tracks dusk under long days and short days.
References, PMID: 29991671
Follows, from another pathway: Circadian rhythm
Followed by: step 11

6. Formation of Ehd1 and TRX1 complex
Ehd3 + Trx1 -> Ehd3:Trx1
Takes place in: nucleoplasm
OsTrx1 regulates rice flowering time by modulating target genes' chromatin structure. OsTrx1 PHD finger motif is associated with histone H3 and the SET domain of OsTrx1 has methyltransferase activity toward histone H3. OsTrx1 interacts with Ehd3 through the region between the PHD and SET domains (Choi et al., 2014).
Where:
  Ehd3:Trx1 = complex of Ehd3, Trx1
References, PMID: 24420930
Followed by: step 7

7. Expression of Ghd7 under long day photoperiod
Outputs: Ghd7
Takes place in: nucleoplasm
Positive regulators: Hd1:Ghd7
Inhibitors (-): ELF3 (HD3B) | Ehd3:Trx1
Where:
  Hd1:Ghd7 = complex of Ghd7, Hd1
Followed by: step 8, step 9

8. Expression of RFT1 under long day photoperiod
Outputs: RFT1
Takes place in: nucleoplasm
Inhibitors (-): Ghd7 | SE14
References, PMID: 20419097
Followed by: step 13, step 14

9. Phosphorylation of Ghd7
ATP + Ghd7 -> ADP + Phosphorylated Ghd7 at Ser-68
Takes place in: nucleoplasm
Catalysed by: HD16, protein serine/threonine kinase activity (EC 2.7.11.-)
Hd16 (Casein kinase I), a protein serine/threonine kinase, plays a role in the phosphorylation of Ghd7, enhancing its function, downregulating the transcription of Ehd1 and other downstream genes, such as Hd3a and RFT1, and delaying flowering (Hori et al., 2013).
Where:
  Phosphorylated Ghd7 at Ser-68: with phosphorylated residue
References, PMID: 23789941
Followed by: step 20

10. Phosphorylation of PRR37
PRR37 + ATP -> ADP + Phosphorylated PRR37
Takes place in: nucleoplasm
Catalysed by: HD6, protein serine/threonine kinase activity (EC 2.7.11.-)
CK2α, a serine/threonine protein kinase, phosphorylates PRR37 (Hd6) to delay flowering time (Kwon et al., 2014).
Where:
  Phosphorylated PRR37: with phosphorylated residue
References, PMID: 25431424
Followed by: step 20, step 11

11. Expression of Hd1 under long day photoperiod
Outputs: Hd1
Takes place in: nucleoplasm
Positive regulators: OsGI | Phosphorylated PRR37
Inhibitors (-): PfrB (PHYB) | HDR1:OSK4 | COP1 (Os02g0771100) | Hd1:Ghd7
Where:
  HDR1:OSK4 = complex of HDR1, OSK4
Followed by: step 12, step 15

12. Expression of Hd3a under long day photoperiod
Outputs: Hd3a
Takes place in: nucleoplasm
Positive regulators: DTH2 (LOC4330574) | Dof12 (Os03g0169600)
Inhibitors (-): Hd1 | CK2 alpha (Os03g0763000)
Followed by: step 13, step 14

13. Expression of MADS14 under long day photoperiod
Outputs: MADS14
Takes place in: nucleoplasm
Positive regulators: Hd3a | RFT1

14. Expression of MADS15 under long day photoperiod
Outputs: MADS15
Takes place in: nucleoplasm
Positive regulators: RFT1 | Hd3a

15. Formation of OsHAPL1:DTH8:Hd1 regulatory complex
DTH8 (HD5) + Hd1 + OsDrAp2 (Os05g0494100) -> OsHAPL1:DTH8:Hd1
Takes place in: nucleoplasm
OsHAPL1 interacts with DTH8 and Hd1 to make the OsHAPL1-DTH8-Hd1 complex, which regulates the transcription of target genes to control heading date in rice (Zhunet al., 2017).
Where:
  OsHAPL1:DTH8:Hd1 = complex of DTH8 (HD5), Hd1, OsDrAp2 (Os05g0494100)
References, PMID: 28043949
Followed by: step 20

16. Expression of MADS50 under long day photoperoid
Outputs: MADS50
Takes place in: nucleoplasm
Positive regulators: LFY (FL)
Followed by: step 18

17. Formation of EMF2B and VIL2 complex
EMF2B (Os09g0306800) + VIL2 (Os12g0533500) -> EMF2B:VIL2
Takes place in: nucleoplasm
OsVIL2 physically interacts with EMF2B to repress expression of LFL1 (Yang et al., 2012).
Where:
  EMF2B:VIL2 = complex of EMF2B (Os09g0306800), VIL2 (Os12g0533500)
References, PMID: 23083333
Followed by: step 18

18. Expression of LFL1 under long day photoperiod
Outputs: LFL1
Takes place in: nucleoplasm
Positive regulators: MADS56
Inhibitors (-): MADS50 | EMF2B:VIL2
References, PMID: 20419097
Followed by: step 20

19. Formation of WDR5 and TRX1 complex
Trx1 + WDR5 (Os03g0725400) -> WDR5:Trx1
Takes place in: nucleoplasm
OsWDR5a interacts with the TRITHORAX-like protein OsTrx1/SET domain group protein 723 (SDG723) to form the core components of the COMPASS-like complex. The COMPASS-like complex promotes flowering and panicle development by modulating H3K4me3 levels of Ehd1 (Jiang et al., 2018).
Where:
  WDR5:Trx1 = complex of Trx1, WDR5 (Os03g0725400)
References, PMID: 29440594
Followed by: step 20

20. Expression of Ehd1 under long day photoperiod
Outputs: Ehd1
Takes place in: nucleoplasm
Positive regulators: Ehd3 | WDR5:Trx1
Inhibitors (-): LFL1 | DTH8 (HD5) | COL13 (Os07g0667300) | MADS56 | Phosphorylated Ghd7 at Ser-68 | OsHAPL1:DTH8:Hd1 | SDG711 (CLF) | Phosphorylated PRR37
Early heading date 1 (Ehd1) promotes the expression of Hd3a and RFT1 under SD and LD conditions. As the key regulator of rice heading, the expression of Ehd1 is regulated by multiple genes. For instance, Ehd1 expression is promoted by OsMADS50 and OsMADS51 (Kim et al., 2007; Ryu et al., 2009), RIDI/Ehd2/OsID1 (Matsubara et al., 2008; Park et al., 2008; Wu et al., 2008), Ehd3 (Matsubara et al., 2011), Ehd4 (Gao et al., 2013), OsELF3-1 (Yang et al., 2013), and OsVIL2 (Wang et al., 2013a).

Members (36): CLF, EHD1, EHD3, FL, GHD7, GI, HD1, HD16, HD3A, HD3B, HD5, HD6, HDR1, LFL1, LOC4330574, MADS14, MADS15, MADS50, MADS56, OSK4, Os02g0610500, Os02g0771100, Os03g0169600, Os03g0725400, Os03g0763000, Os03g0818800, Os05g0494100, Os05g0597100, Os07g0667300, Os09g0306800, Os12g0533500, PHYB, PRR37, RFT1, SE14, TRX1